Drug: Sunvozertinib (USAN/INN)
KEGG drug D12506
Also called: Zegfrovy (TN)

Properties:
  Formula: C29H35ClFN7O3
  Exact mass: 583.2474
  Mol weight: 584.08

Efficacy:
  Antineoplastic, Receptor tyrosine kinase inhibitor

Diseases:
  Non-small cell lung cancer (EGFR exon 20 insertion mutation)

Targets:
  EGFR* [HSA_VAR:1956v2]

Pathways of the targets:
  MAPK signaling pathway (hsa04010)
  ErbB signaling pathway (hsa04012)
  Pathways in cancer (hsa05200)

Networks:
  Non-small cell lung cancer (nt06266)

Metabolism:
  Enzyme: CYP3A

Class:
  Antineoplastic
  DG01918  Tyrosine kinase inhibitor
  DG01917  Receptor tyrosine kinase inhibitor
  DG03162  EGFR inhibitor
  Metabolizing enzyme substrate
  DG01633  CYP3A/CYP3A4 substrate

Classification:
  Drug groups > Antineoplastic > DG01918  Tyrosine kinase inhibitor > DG01917  Receptor tyrosine kinase inhibitor > DG03162  EGFR inhibitor
  Drug groups > Metabolizing enzyme substrate > DG01633  CYP3A/CYP3A4 substrate
  Target-based classification of drugs > Protein kinases > Receptor tyrosine kinases (RTK) > EGFR family > EGFR* [HSA_VAR:1956v2]
  New drug approvals in the USA [br08319.html] > New molecular entities and new therapeutic biological products
  New drug approvals in the USA, Europe and Japan [br08328.html] > Approval dates by FDA, EMA and PMDA
  Drug metabolizing enzymes and transporters [br08309.html] > Drug metabolizing enzymes
  Pharmacogenomic biomarkers [br08341.html] > Somatic variations in targeted cancer therapies

Comment:
  Treatment of non-small cell lung cancer

Cross-references:
  CAS: 2370013-12-8
  PubChem: 497620919
